Organism: Dechloromonas aromatica (strain RCB)

Sub-pathway: AMP from ADP
Step 1 of 1: Adenylate kinase, gene adk (Daro_3205), UniProt Q47B46, EC 2.7.4.3
  AMP + ATP = 2 ADP [RHEA:12973]
  Location: Cytoplasm
  Function: Catalyzes the reversible transfer of the terminal phosphate group between ATP and AMP. Plays an important role in cellular energy homeostasis and in adenine nucleotide metabolism.
  Evidence for the pathway: by sequence model

Pathway: AMP biosynthesis via salvage pathway (purine metabolism) in Dechloromonas aromatica (strain RCB).
